Ferroptosis Pathway in Cancer Cells, Highlighting Key Regulatory Components and Their Interactions with Non-Coding RNAs
Ferroptosis and non-coding RNAs in breast cancer: insights into CAF and TAM interactions. Mohamed J. Saadh, et al. Discov Oncol. 2025 Dec;16(NA). PMC12399491, F1

Schematic Representation of the Ferroptosis Pathway in Cancer Cells, Highlighting Key Regulatory Components and Their Interactions with Non-Coding RNAs. This figure presents a comprehensive schematic of the ferroptosis pathway, a critical iron-dependent regulated cell death mechanism in BC, delineating its molecular architecture across mitochondrial, cytoplasmic, and nuclear compartments. The mitochondria illustrate iron metabolism and lipid peroxidation, with the electron transport chain (ETC) generating reactive oxygen species (ROS) via the Fenton reaction, modulated by transferrin receptor (TRFC), ferritin (FT), and lipoxygenases (ALOX), the latter repressed by miR-7-5p and miR-522. In the cytoplasm, key regulators such as the cystine/glutamate antiporter system xc- (SLC7A11/SLC3A2), GPX4, ACSL4, and LPCAT3 are depicted, with ncRNAs like miR-23a-3p and miR-424-5p inhibiting ACSL4, and the AMP-activated protein kinase (AMPK) pathway influencing sensitivity, activated by acetyl-CoA (Ac-CoA) and malonyl-CoA (Mal-CoA). Non-coding RNA regulation is highlighted by miR-5096 and miR-375 targeting SLC7A11, miR-335-5p targeting GPX4, and circRNAs (e.g., circCDK14, circDTL) and lncRNAs (e.g., lncPVT1, circ0001742) interacting with miRNAs (e.g., miR-324-3p, miR-431-5p) to modulate ferroptosis, with nuclear epigenetic effects via miR-153 and circ_0000643 through the FOXQ1 pathway. Cellular interactions include endosomal iron transport via mitoferrin (Mfrn1/2) and dimethyltransferase (DMT1), regulated by miR-137, and exosomal ncRNA release (e.g., miR-18b), with arrows and dashed lines denoting activation, inhibition, and indirect effects, respectively, underscoring the intricate ncRNA-ferroptosis interplay

Possible Homo sapiens genes, matched automatically to the figure's text: LTF, SLC3A2, SLC7A11, TGFBR2, MIR214, MIR375, ADA, ATF3, ACSL4, H19
Possible Mus musculus genes, matched automatically to the figure's text: Ltf, Slc3a2, Slc7a11, Tgfbr2, Mir214, Mir375, Ada, Atf3, Acsl4, H19
